# TPO mutation
KEGG variant 7173v1, Homo sapiens
Type: 
Gene: TPO  thyroid peroxidase isoform a precursor

## Variations
  mutations; OmimVar: 606765

## Networks
  TRH-TSH-TH signaling (nt06322)

## Diseases
  Thyroid dyshormonogenesis (H00251)

## References
  Avbelj M et al. High prevalence of thyroid peroxidase gene mutations in patients with thyroid dyshormonogenesis. Eur J Endocrinol 156:511-9 (2007) doi:10.1530/EJE-07-0037
  Peters C et al. DIAGNOSIS OF ENDOCRINE DISEASE: Congenital hypothyroidism: update and perspectives Eur J Endocrinol 179:R297-R317 (2018) doi:10.1530/EJE-18-0383
  Vono-Toniolo J and Kopp P. Thyroglobulin gene mutations and other genetic defects associated with congenital hypothyroidism. Arq Bras Endocrinol Metabol 48:70-82 (2004) doi:10.1590/S0004-27302004000100009
  Grasberger H and Refetoff S. Genetic causes of congenital hypothyroidism due to dyshormonogenesis. Curr Opin Pediatr 23:421-8 (2011) doi:10.1097/MOP.0b013e32834726a4
